A compound

[Properties]
- Formula: C43H52N4O5
- Exact mass: 704.3938
- Mol weight: 704.89

The compound described above: Voacamine
KEGG compound C09252
Also called: Methyl-12-methoxy-13-(17-methoxy-17-oxovobasan-3alpha-yl)ibogamine-18-carboxylate

[Cross-references]
- CAS: 3371-85-5
- PubChem: 11443
- ChEBI: 10014
- KNApSAcK: C00001785
- NIKKAJI: J10.581C
